opa3 (ZFIN:ZDB-GENE-050210-1)
Organism: Danio rerio
Type: Gene Ontology causal activity model

Annotated activities:
- opa3 acts causally upstream of or within regulation of buoyancy [PMID 20627962]
- opa3 acts causally upstream of or within locomotory behavior [PMID 20627962]
- opa3 acts causally upstream of or within musculoskeletal movement [PMID 20627962]
Other statements:
- opa3 (located in mitochondrion) [PMID 20627962]